butylparaben
organism not stated, Comparative Toxicogenomics Database, MeSH C038091

Butylparaben binds to protein:
- ESR1 (PMID 23314706)

Interactions in context:
- [butylparaben co-treated with propylparaben] promotes the reaction [isobutyl-4-hydroxybenzoate inhibits the reaction [Metribolone results in increased activity of AR protein]] (PMID 20132345)
- butylparaben promotes the reaction [Dexamethasone results in increased expression of NR3C1 mRNA] (PMID 22956630)

Effects on cell and tissue processes:
- butylparaben results in increased positive regulation of intracellular estrogen receptor signaling pathway (PMID 30192161)
